Candidate Homo sapiens genes, from OCR of the figure and alias matching: SMAD2, SMAD3, SMAD7, SMAD6, SMAD4, SMAD5, SMAD1

Caption: Binding of the Tgf-β ligand leads to assembly and activation of the Tgf-β receptor complex. This complex phosphorylates SMADs2/3 (canonical signaling) and TAK1 (non-canonical signaling). Mstbn promotes this process in SMAD2 while inhibiting it in SMAD3. Inhbaa does the inverse: promoting phosphorylation of SMAD3 while inhibiting it in SMAD2. SMAD7 can inhibit phosphorylation of both SMAD2/3. The phosphorylated SMAD2/3 can then complex with SMAD4. This complexing can be inhibited by SMAD6. The SMAD2/3/4 complex can translocate to the nucleus and act as a transcription factor. In the non-canonical signaling pathway, phosphorylated TAK1 can activate MKK3 which in turn phosphorylates p38. Activated p38 can translocate to the nucleus and act as a transcription factor. Bmp2/10 ligands can activate the BMP receptor complex, which will in turn phosphorylate SMADs1/5/8. These phosphorylated SMADs can then bind to SMAD4, translocate to the nucleus and act as a transcription factor (, , , , –). Note: The Tgf-β signaling pathway is much more complex than depicted here, and includes crosstalk with other signaling pathways that can regulate cardiomyocyte proliferation, such as cell cycle progression regulation and Hippo signaling.
Paper: The Role of TGF - β Signaling in Cardiomyocyte Proliferation. Daniel W Sorensen, et al. Curr Heart Fail Rep. ;17(5):225-233. PMC7486245, F1
Pathway figure: Components of the TgfB signaling pathway that have been implicated in cardiomyocyte proliferation
